Methanofuran biosynthesis in Methanococcus maripaludis (strain C7 / ATCC BAA-1331)

Class: Cofactor biosynthesis

Member: Probable L-tyrosine/L-aspartate decarboxylase, gene mfnA (MmarC7_1130), UniProt A6VIC0, EC 4.1.1.11, 4.1.1.25
  L-tyrosine + H(+) = tyramine + CO2 [RHEA:14345]
  L-aspartate + H(+) = beta-alanine + CO2 [RHEA:19497]
  Cofactors: pyridoxal 5'-phosphate
  Evidence for the pathway: by sequence model
Member: (5-formylfuran-3-yl)methyl phosphate synthase, gene mfnB (MmarC7_1735), UniProt A6VK15, EC 4.2.3.153
  2 D-glyceraldehyde 3-phosphate = 4-(hydroxymethyl)-2-furancarboxaldehyde phosphate + phosphate + 2 H2O [RHEA:43536]
  Evidence for the pathway: by sequence model
